WDR35 (WD repeat domain 35)
Signalling relations curated in SPIKE. Organism: Homo sapiens.

- Interacts with: BCL6 (Y2H) [PMID 17145710]